EC 3.1.4.16, 2',3'-cyclic-nucleotide 2'-phosphodiesterase (SABIO-RK enzyme)
Other names: nucleoside-2',3'-cyclic-phosphate 3'-nucleotidohydrolase; ribonucleoside 2',3'-cyclic phosphate diesterase; 2',3 '-cyclic AMP phosphodiesterase; 2',3'-cyclic nucleotidase; cyclic 2',3'-nucleotide 2'-phosphodiesterase; cyclic 2',3'-nucleotide phosphodiesterase; 2',3'-cyclic nucleoside monophosphate phosphodiesterase; 2',3'-cyclic AMP 2'-phosphohydrolase; cyclic phosphodiesterase:3'-nucleotidase; 2',3'-cyclic nucleotide phosphohydrolase; 2':3'-cyclic phosphodiesterase; 2':3'-cyclic nucleotide phosphodiesterase:3'-nucleotidase
Class: Hydrolases > Acting on ester bonds > Phosphoric diester hydrolases

Reactions measured:
- H2O + 2',3'-Cyclic nucleotide <-> Nucleoside 3'-phosphate
- H2O + 2',3'-Cyclic UMP <-> Uridine 3'-phosphate
- H2O + 2',3'-Cyclic CMP <-> Cytidine 3'-phosphate
- H2O + 2',3'-Cyclic AMP <-> Adenosine 3'-phosphate
- H2O + 2',3'-Cyclic GMP <-> Guanosine 3'-phosphate
- H2O + Bis-4-nitrophenyl phosphate <-> 4-Nitrophenyl phosphate + p-Nitrophenol
- H2O + RNA terminal-2',3'-cyclic-phosphate <-> RNA 3'-terminal-phosphate